Type: chemical
Organism: Homo sapiens

Targets:
[this chemical] down-regulates the activity of DPP4 by chemical inhibition. PMID 22475866

Regulator: alogliptin
Identifier: CHEBI:72323